CYP2C8 (Cytochrome P450 2C8, P10632), Homo sapiens
==================================================

Lipid metabolism enzyme curated in SwissLipids (SLP:000001548). Curated reactions: 11.

1. reduced-[NADPH--hemoprotein reductase] + 17beta-estradiol + O2 => H2O + oxidized-[NADPH--hemoprotein reductase] + estriol + H+ (RHEA:47333)
2. estrone + O2 + reduced-[NADPH--hemoprotein reductase] => H2O + 16alpha-hydroxyestrone + oxidized-[NADPH--hemoprotein reductase] + H+ (RHEA:47205)
3. (5Z,8Z,11Z,14Z,17Z)-eicosapentaenoate + O2 + reduced [NADPH—hemoprotein reductase] => (17S,18R)-epoxy-(5Z,8Z,11Z,14Z)-eicosatetraenoate + H2O + H+ + oxidized [NADPH—hemoprotein reductase] (RHEA:39784)
4. (5Z,8Z,11Z,14Z,17Z)-eicosapentaenoate + O2 + reduced-[NADPH--hemoprotein reductase] => (17R,18S)-epoxy-(5Z,8Z,11Z,14Z)-eicosatetraenoate + H2O + H+ + oxidized-[NADPH--hemoprotein reductase] (RHEA:39780)
5. 1 (4Z,7Z,10Z,13Z,16Z,19Z)-docosahexaenoate + 1 O2 + 1 FMNH2 => 1 (19R,20S)-epoxy-(4Z,7Z,10Z,13Z,16Z)-docosapentaenoate + 1 H2O + 1 H+ + 1 FMN (RHEA:52121)
6. 1 (4Z,7Z,10Z,13Z,16Z,19Z)-docosahexaenoate + 1 O2 + 1 FMNH2 => 1 FMN + 1 H2O + 1 H+ + 1 (19S,20R)-epoxy-(4Z,7Z,10Z,13Z,16Z)-docosapentaenoate (RHEA:52125)
7. O2 + reduced-[NADPH--hemoprotein reductase] + (5Z,8Z,11Z,14Z)-eicosatetraenoate => (14R,15S)-epoxy-(5Z,8Z,11Z)-eicosatrienoate + oxidized-[NADPH--hemoprotein reductase] + H2O + H+ (RHEA:49861)
8. (5Z,8Z,11Z,14Z)-eicosatetraenoate + reduced-[NADPH--hemoprotein reductase] + O2 => (14S,15R)-epoxy-(5Z,8Z,11Z)-eicosatrienoate + oxidized-[NADPH--hemoprotein reductase] + H+ + H2O (RHEA:49857)
9. 1 (5Z,8Z,11Z,14Z,17Z)-eicosapentaenoate + 1 FMNH2 + 1 O2 => 1 FMN + 1 H2O + 1 H+ + 1 11,12-epoxy-(5Z,8Z,14Z,17Z)-eicosatetraenoate (RHEA:52173)
10. 1 O2 + 1 FMNH2 + 1 (5Z,8Z,11Z,14Z,17Z)-eicosapentaenoate => 1 H+ + 1 14,15-epoxy-(5Z,8Z,11Z,17Z)-eicosatetraenoate + 1 FMN + 1 H2O (RHEA:52177)
11. all-trans-retinoate + O2 + reduced [NADPH—hemoprotein reductase] => all-trans-4-hydroxyretinoate + H+ + H2O + oxidized [NADPH—hemoprotein reductase] (RHEA:51985)